EC 3.2.1.1: alpha-amylase (BRENDA) (part 14 of 48)

Inhibitors (-) (continued):
- (NH4)2SO4; Saccharomycopsis fibuligera [Gogoi 1987]
- (NH4)2SO4 slight inhibition at 5-10 mM Exiguobacterium sp. SH3 acetone inhibits 34% at 20% v/v, and 61% at 50% v/v Exiguobacterium sp. SH3 butanol inhibits 15% at 20% v/v, and 21% at 50% v/v Exiguobacterium sp. SH3 DMSO inhibits 20% at 20% v/v, and 31% at 50% v/v Exiguobacterium sp. SH3 EDTA slight inhibition at 5-10 mM Exiguobacterium sp. SH3 ethanol inhibits 9% at 20% v/v, and 18% at 50% v/v Exiguobacterium sp. SH3 guanidinium hydrochloride slight inhibition at 5-10 mM Exiguobacterium sp. SH3 methanol inhibits 7% at 20% v/v, and 13% at 50% v/v Exiguobacterium sp. SH3 no or poor effects by glucose, sucrose, maltose, mannitol, trehalose, sorbitol, myo-inositol, and iodoacetate at 5-10 mM Exiguobacterium sp. SH3 SDS slight inhibition at 5-10 mM Exiguobacterium sp. SH3 Urea slight inhibition at 5-10 mM Exiguobacterium sp. SH3; Exiguobacterium sp. [Emampour 2015]
- 1,10-phenanthroline (1 mM, 39% loss of activity of the membrane-bound enzyme); Bacillus subtilis [Maentsaelae 1979]
- 1,10-phenanthroline (10.7% inhibition at 10 mM); Aspergillus oryzae [Bhanja Dey 2015]
- 1,10-phenanthroline (22% inhibition at 10 mM); Anoxybacillus sp. AH1 [Acer 2016]
- 1,2,3,4,6-pentagalloyl-beta-D-glucose (mixed non-competitive inhibition, KEI: 0.0026 mM, KEIS: 0.0039 mM, tested in a concentration range of 0.04 to 0.5 mM, reduced inhibitory efficiency of the mutants W58L and Y151M with 92 and 97% remaining enzyme activity at 0.00235 mM inhibitor concentration, respectively, pH 6.0, 37°C); Homo sapiens [Gyemant 2009]
- 1-cyclohexyl-3-(morpholinyl-4-ethyl)-carbodiimide (40 mM, 50% inhibition after 20 min, 100 mM, 44% inhibition after 10 min in the presence of 1% starch); Thermomyces lanuginosus [Petrova 2000]
- 2,4-dihydroxy-7-methoxy-(2H)-1,4-benzoxazin-3(4H)-one; Lepidium sativum [Kato-Noguchi 2010]
- 2,4-Dinitro-1-fluorobenzene (6 mM); Aspergillus oryzae [Chang 1995]
- 2,4-dinitrophenol; Aspergillus flavus [Adejuvon 2018]
- 2-amino-7-hydroxyphenoxazine-3-one; Lepidium sativum [Kato-Noguchi 2010]
- 2-amino-7-methoxyphenoxazine-3-one; Lepidium sativum [Kato-Noguchi 2010]
- 2-amino-phenoxazine-3-one; Lepidium sativum [Kato-Noguchi 2010]
- 2-deoxyglucose; Struthio camelus [Oosthuizen 1994]
- 2-hydroxy-(2H)-1,4-benzoxazin-3(4H)-one; Lepidium sativum [Kato-Noguchi 2010]
- 2-hydroxy-7-methoxy-(2H)-1,4-benzoxazin-3(4H)-one; Lepidium sativum [Kato-Noguchi 2010]
- 2-mercaptoethanol; Brevibacillus laterosporus, Laceyella sacchari [Manoj Kumar 2013, Shukla 2015]
- 2-mercaptoethanol (1 mM, 23% loss of activity); Streptomyces megasporus [Dey 1999]
- 2-mercaptoethanol (20% inhibition at 1 mM, 30% at 5 mM); Geobacillus sp. K1C [Sudan 2018]
- 2-mercaptoethanol (37.6% inhibition at 1 mM, 43.7% at 5 mM); Bacillus licheniformis [Wu 2018]
- 2-mercaptoethanol (59% inhibition at 10 mM); Tepidimonas fonticaldi [Allala 2019]
- 2-mercaptoethanol (85.9% inhibition at 1 mM); Paenibacillus sp. SSG-1 [Xu 2018]
- 2-mercaptoethanol (87% residual activity at 5 mM); Bacillus mojavensis [Hmidet 2010]
- 3,4',5,7-tetrahydroxyflavanone (identified in the Sysygium cumini seed extract which results in 98% inhibition compared to control without the addition of medicinal plant extract, non-competitive inhibition determined by a Dixon plot, pH 6.9); Sus scrofa [Karthic 2008]
- 3-[(3-cholamidopropyl)dimethylammonio]-1-propanesulfonate (CHAPS, 39.2% inhibition at 1% v/v); Haloterrigena turkmenica [Santorelli 2016]
- 4-bromophenacyl bromide; Bacillus licheniformis [Roy 2015]
- 4-bromophenacyl bromide (19% inhibition at 2 mM); Tepidimonas fonticaldi [Allala 2019]
- 4-bromophenacyl bromide (complete inhibition at 4 mM); Bacillus subtilis [Das 2004]
- 4-chloromercuribenzoate (98% inhibition of isozyme alpha-amylase I at 0.5 mM); Heterorhabditis bacteriophora [Mohamed 2004]
- 4-chloromercuribenzoic acid (52% inhibition at 4 mM); Anoxybacillus sp. AH1 [Acer 2016]
- 4-hydroxy-(2H)-1,4-benzoxazin-3(4H)-one; Lepidium sativum [Kato-Noguchi 2010]
- 4-hydroxy-7-methoxy-(2H)-1,4-benzoxazin-3(4H)-one; Lepidium sativum [Kato-Noguchi 2010]
- 5,5'-dithiobis-[2-nitrobenzoic acid] (10 mM, 35% inhibition); Tulipa gesneriana [Ranwala 2000]
- 6-methoxy-benzoxazolin-2(3H)-one; Lepidium sativum [Kato-Noguchi 2010]
- 7-methoxy-(2H)-1,4-benzoxazin-3(4H)-one; Lepidium sativum [Kato-Noguchi 2010]
- acacetin (a flavone, 0.888 mM, pH 6.0, room temperature, 14.1% maximum inhibition); Homo sapiens [Lo Piparo 2008]
- Acalpha indica leaf extract (herbal medicine for the treatment of diabetes in Ayurvedic system of medicine, 15% relative inhibition compared to control without the addition of medicinal plant extract, non-competitive inhibition determined by a Dixon plot, pH 6.9); Sus scrofa [Karthic 2008]
- acarbose; Moesziomyces antarcticus, Homo sapiens, Lipomyces starkeyi, Sus scrofa, Ephestia kuehniella, Sitophilus zeamais, Acarus siro, Aleuroglyphus ovatus, Caloglyphus redickorzevi, Carpoglyphus lactis, Chortoglyphus arcuatus, Dermatophagoides farinae, Lepidoglyphus destructor, Tyroborus lini, Tyrophagus putrescentiae, Corallococcus sp. EGB, Helicoverpa armigera [De Mot 1987, Nahoum 2000, Kang 2004, Hou 2008, Pytelkova 2009, Lopes 2010, Erban 2009, Zhou 2018, Bhide 2015]
- acarbose (0.888 mM, pH 6.0, room temperature, 99.2% maximum inhibition); Homo sapiens [Lo Piparo 2008]
- acarbose (IC50 is 0.023 mM); Sus scrofa [Funke 2005]
- acarbose (a pseudotetrasaccharide inhibitor of alpha-amylase and alpha-glucosidase, binding structure, overview); Bacteroides thetaiotaomicron [Koropatkin 2010]
- acarbose (activity is reduced to 56.4% in the presence of 0.00002 mM of inhibitor and inhibition reaches 77% at 0.00008 mM concentration); Thermotoga petrophila [Hameed 2017]
- acarbose (binding mechanism, acarbose rearrangement mechanism implied by the kinetic and structural analysis, and potential pathways of rearrangement, enzyme-inhibitor complex crystal structure analysis); Homo sapiens [Li 2005]
- acarbose (enzyme binding and docking study); Callosobruchus chinensis, Tribolium castaneum [Channale 2016]
- acarbose (pH 6.5, 37°C, mixed noncompetitive inhibition, substrate: soluble amlyose); Sus scrofa [Geng 2008]
- acarviosine-glucose (binding mechanism, resistance to rearrangement, enzyme-inhibitor complex crystal structure analysis); Homo sapiens [Li 2005]
- acarviostatin 103 (component isolated from Streptomyces sp. strain PW638, also inhibitory to alpha-glucosidase, EC 3.2.1.3); Homo sapiens [Meng 2013]
- acarviostatin I03 (pH 6.5, 37°C, mixed noncompetitive inhibition, substrate: soluble amlyose); Sus scrofa [Geng 2008]
- acarviostatin II03 (pH 6.5, 37°C, mixed noncompetitive inhibition, substrate: soluble amlyose); Sus scrofa [Geng 2008]
- acarviostatin III03 (pH 6.5, 37°C, mixed noncompetitive inhibition, substrate: soluble amlyose); Sus scrofa [Geng 2008]
- acarviostatin IV03 (pH 6.5, 37°C, mixed noncompetitive inhibition, substrate: soluble amlyose); Sus scrofa [Geng 2008]
- acetone; Haloarcula sp. [Fukushima 2005]
- Aegle marmelos leaf extract (herbal medicine for the treatment of diabetes in Ayurvedic system of medicine, 6% relative inhibition compared to control without the addition of medicinal plant extract, non-competitive inhibition determined by a Dixon plot, pH 6.9); Sus scrofa [Karthic 2008]
- Ag+; Bacillus licheniformis, Bacillus subtilis, Vibrio sp., Bacillus acidicola, Geobacillus thermoleovorans, Geobacillus sp. 4j [Krishnan 1983, Najafi 2005b, Nagarajan 2006, Homaei 2016, Parashar 2016, Jiang 2015]
- Ag+ (0.1 mM, 11% inhibition); Lysinibacillus sphaericus [Al-Qodah 2007]
- Ag+ (1 mM AgCl2, 77% loss of activity); Streptomyces megasporus [Dey 1999]
- Ag+ (1 mM, 37°C, 30 min, pH 6.5, 36% relative activity); Streptomyces gulbargensis [Syed 2009]
- Ag+ (1 mM, 50% loss of activity); Corallococcus coralloides [Farez-Vidal 1995]
- Ag+ (1 mM, 51% inhibition); Cryptococcus sp. (in: Fungi) [Iefuji 1996]
- Ag+ (2 mM, 61.2% inhibition); Bacillus subtilis [Hayashida 1988]
- Ag+ (2 mM, complete inhibition); Pseudomonas sp. [Kato 1975]
- Ag+ (5 mM AgNO3, 82% inhibition); Bacillus subtilis [Takasaki 1985]
- Ag+ (5 mM AgNO3, 95% inhibition); Niallia circulans [Takasaki 1983]
- Ag+ (inhibits 24% at 5 mM); Tepidimonas fonticaldi [Allala 2019]
- Ag+ (weak); Brevibacillus brevis [Tsvetkov 1989]
- Ag2+; Vibrio sp. [Najafi 2005a]
- Ag2+ (activity severely inhibited, indicates the role of sulfydryl group in catalysis); Bacillus subtilis [Cho 2007]
- AgNO3 (1 mM, 40°C, 30 min, 12% loss of activity, alpha-amylase I); Halalkalibacterium halodurans [Murakami 2007]
- AgNO3 (2 mM, complete inhibition); Tulipa gesneriana [Ranwala 2000]
- Al3+; Thermoactinomyces vulgaris, Bacillus licheniformis, Lactococcus lactis, Pseudomonas sp. K6-28-040, Wangia sp. C52 [Sakano 1982, Krishnan 1983, Wasko 2010, Homaei 2016]
- Al3+ (1 mM, pH 8.0, 24 h at 4°C, 110% and 73% residual activity for Amy I and Amy II, respectively); Eisenia fetida [Ueda 2008]
- Al3+ (10 mM, 58% inhibition); Hyphopichia burtonii [Takeuchi 2006]
- Al3+ (10 mM, 86% loss of activity); Halorubrum xinjiangense [Moshfegh 2013]
- Al3+ (10 mM, 90% inhibition); Lacticaseibacillus manihotivorans [Aguilar 2000]
- Al3+ (2 mM, 38.7% inhibition); Bacillus subtilis [Hayashida 1988]
- Al3+ (5 mM, weak inhibition); Alkalimonas amylolytica [Wang 2006]
- Al3+ (complete inhibition of isozyme AI-1, nearly complete inhibition of isozyme AI-2, moderate inhibition of isozyme AII, at 5 mM); Meretrix lusoria [Tsao 2004]
- AlCl3 (5 mM, complete inhibition); Eleusine coracana [Nirmala 2003]
- alpha-acarviosinyl-1,4-alpha-D-glucopyranosyl-1,6-D-glucopyranosylidene-spiro-thiohydantoin (i.e. PTS-G-TH, mixed-competitive type inhibition); Homo sapiens [Kandra 2005]
- alpha-AI-Pc1 alpha-amylase inhibitors from Phaseolus coccineus; Hypothenemus hampei [Valencia-Jimenez 2008a]
- alpha-AI1 (alpha-amylase inhibitor 1 from cultivated Phaseolus vulgaris); Acanthoscelides obtectus [Franco 2005]
- alpha-AI2 (alpha-amylase inhibitor 2 from wild Phaseolus vulgaris); Acanthoscelides obtectus [Franco 2005]
- alpha-amylase inhibitors from Dipteryx alata seeds; Anthonomus grandis, Callosobruchus maculatus [Bonavides 2007]
- alpha-cyclodextrin; Moesziomyces antarcticus [De Mot 1987]
- alpha-cyclodextrin (0.2%, 10% inhibition); Pyrococcus sp. [Tachibana 1996]
- alpha-cyclodextrin (1-10 mM, 25-35% inhibition); Pyrococcus furiosus [Brown 1990]
- alpha-cyclodextrin (the addition of alpha-cyclodextrin (0.1% w/v) induces a very weak inhibition of the Amy1 protein activity against soluble starch); Anabaena sp. [Reyes-Sosa 2010]
- alpha-cyclodextrin (weak inhibition); Hordeum vulgare [Oudjeriouat 2003]
- alpha-D-methylglucopyranose; Struthio camelus [Oosthuizen 1994]
- alpha-D-phenylglucoside; Ruminobacter amylophilus [McWethy 1977]
- alphaAI-PF (alpha amylase inhibitor from Palo Fierro seeds); Sus scrofa [Guzman-Partida 2007]
- ammonium persulfate (54% inhibition at 5 mM); Arthrobacter agilis [Kim 2017]
- ammonium sulfate (non-competitive inhibitor at concentrations higher than 20 mM); Anabaena sp. [Reyes-Sosa 2010]
- amylase wheat inhibitor; Morimus funereus [Dojnov 2008]
- amylase-inhibitor 14 kinds of alpha-amylase inhibitors from Streptomyces sp. No. 280; Sus scrofa [Tajiri 1983]
- apigenin-7-glucoside (IC50 is 0.17 mM); Sus scrofa [Funke 2005]
- arabitol (competitive); Aspergillus flavus [Ali 1989]
- ascorbate (28.4% inhibition at 5 mM, 34.9% at 10 mM); Bacillus licheniformis [Wu 2018]
- ATP (90% inhibition at 5 mM, reversible by addition of Ca2+ or Mg2+); Thermotoga maritima [Ballschmiter 2006]
- Ba2+; Bacillus subtilis [Arabaci 2018]
- Ba2+ (0.1 M, complete inhibition); Hyphopichia burtonii [Moulin 1978]
- Ba2+ (0.1 mM, 60% inhibition); Lysinibacillus sphaericus [Al-Qodah 2007]
- Ba2+ (1 mM BaCl2, 40% loss of activity); Streptomyces megasporus [Dey 1999]
- Ba2+ (1 mM, 23% inhibition of wild-type enzyme, 28% inhibition of mutant enzyme L134R/S320A); Bacillus subtilis [Liu 2008a]
- Ba2+ (1 mM, 37°C, 30 min, pH 6.5, 29% relative activity); Streptomyces gulbargensis [Syed 2009]
- Ba2+ (1 mM, pH 8.0, 24 h at 4°C, 104% and 95% residual activity for Amy I and Amy II, respectively); Eisenia fetida [Ueda 2008]
- Ba2+ (2 mM, 72% residual activity); uncultured organism [Vester 2015]
- Ba2+ (5 mM BaCl2, 22% inhibition); Niallia circulans [Takasaki 1983]
- Ba2+ (5 mM BaCl2, 28% inhibition); Bacillus subtilis [Takasaki 1985]
- Ba2+ (5.3% inhibition at 1 mM, 11.1% at 5 mM); Bacillus licheniformis [Wu 2018]
- Ba2+ (80% residual activity at 10 mM); Geobacillus sp. [Mollania 2010]
- Ba2+ (slight inhibition of isozymes AI-1 and AI-2, and AII); Meretrix lusoria [Tsao 2004]
- Ba2+ strong inhibition of isozyme BAA; Bacillus sp. (in: Bacteria) [Bernhardsdotter 2005]
- BaCl2 (1 mM, 40°C, 30 min, 16% loss of activity, alpha-amylase I); Halalkalibacterium halodurans [Murakami 2007]
- BaCl2 (5 mM, pH 4.0, 55°C, 25% relative activity); Sclerotinia sclerotiorum [Ben Abdelmalek-Khedher 2008]
- Bay e4609; Moesziomyces antarcticus [De Mot 1987]
- Benzene (10%, 40% inhibition); Geobacillus thermoleovorans [Uma Maheswar Rao 2007]
- benzoxazolin-2(3H)-one; Lepidium sativum [Kato-Noguchi 2010]
- beta-cyclodextrin; Moesziomyces antarcticus, Struthio camelus [De Mot 1987, Oosthuizen 1994]
- beta-cyclodextrin (0.2%, 19% inhibition); Pyrococcus sp. [Tachibana 1996]
- beta-cyclodextrin (1-10 mM, 10-25% inhibition); Pyrococcus furiosus [Brown 1990]
- beta-cyclodextrin (the addition of beta-cyclodextrin (0.1% w/v) induces a very weak inhibition of the Amy1 protein activity against soluble starch); Anabaena sp. [Reyes-Sosa 2010]
- betulinic acid (identified in the Sysygium cumini seed extract which results in 98% inhibition compared to control without the addition of medicinal plant extract, non-competitive inhibition determined by a Dixon plot, pH 6.9); Sus scrofa [Karthic 2008]
- Bi2+ (0.5 mM BiOCl2, 16% inhibition); Thermoactinomyces sp. [Obi 1984]
- Bio-tex (liquid commercial detergent, 75% residual activity); uncultured organism [Vester 2015]
- butanol (10%, 80% inhibition); Geobacillus thermoleovorans [Uma Maheswar Rao 2007]
- Ca2+; Aspergillus oryzae, Bacillus mojavensis, Bacillus sp. (in: Bacteria), Bacillus subtilis, Laceyella sacchari [Ramachandran 2004, Hmidet 2010, Pancha 2010, Arabaci 2018, Shukla 2015]
- Ca2+ (0.01 M CaCl2, 3% loss of activity after 1 h, in presence of 0.01 M Na2-EDTA, complete inactivation after 1 h); Aspergillus flavus [Ali 1989]
- Ca2+ (1 mM, 25-30% inhibition between pH 8.0 and 10.0); Bacillus sp. (in: Bacteria) [Hagihara 2001]
- Ca2+ (10 mM CaCl2, inhibition of enzyme form Amyl II and Amyl III, no inhibition of enzyme form Amyl I); Aspergillus awamori [Anindyawati 1998]
- Ca2+ (11.4% inhibition at 10 mM, 56.2% at 50 mM); Alphitobius diaperinus [Cruz 2018]

References:
[De Mot 1987] De Mot, R.; Verachtert, H. Purification and characterization of extracellular alpha-amylase and glucoamylase from the yeast Candida antarctica CBS 6678 (1987), Eur. J. Biochem., 164, 643-654.
[Ali 1989] Ali, F.S.; Abdel-Moneim, A.A. Physico-chemical properties of Aspergillus flavus var. columnaris alpha-amylase (1989), Zentralbl. Mikrobiol., 144, 615-621.
[Tsvetkov 1989] Tsvetkov, V.T.; Emanuilova, E.I. Purification and properties of heat stable alpha-amylase from Bacillus brevis (1989), Appl. Microbiol. Biotechnol., 31, 246-248.
[Hayashida 1988] Hayashida, S.; Teramoto, Y.; Inoue, T. Production and characterization of raw-potato-starch-digesting alpha-amylase from Bacillus subtilis 65 (1988), Appl. Environ. Microbiol., 54, 1516-1522.
[Gogoi 1987] Gogoi, B.K.; Bezbaruah, R.L.; Pillai, K.R.; Baruah, J.N. Production, purification and characterization of an alpha-amylase produced by Saccharomycopsis fibuligera (1987), J. Appl. Bacteriol., 63, 373-379.
[Takasaki 1985] Takasaki, Y. An amylase producing maltotriose from Bacillus subtilis (1985), Agric. Biol. Chem., 49, 1091-1097.
[Obi 1984] Obi, S.K.C.; Odibo, F.J.C. Some properties of a highly thermostable alpha-amylase from a Thermoactibomyces sp. (1984), Can. J. Microbiol., 30, 780-785.
[Sakano 1982] Sakano, Y.; Hiraiwa, S.i.; Fukushima, J.; Kobayashi, T. Enzymatic properties and action pattern of Thermoactinomyces vulgaris alpha-amylase (1982), Agric. Biol. Chem., 46, 1121-1129.
[Takasaki 1983] Takasaki, Y. An amylase producing maltotetraose and maltopentaose from Bacillus circulans (1983), Agric. Biol. Chem., 47, 2193-2199.
[Krishnan 1983] Krishnan, T.; Chandra, A.K. Purification and characterization of alpha-amylase from Bacillus licheniformis CUMC305 (1983), Appl. Environ. Microbiol., 46, 430-437.
[Maentsaelae 1979] Maentsaelae, P.; Zalkin, H. Membrane-bound and soluble extracellular alpha-amylase from Bacillus subtilis (1979), J. Biol. Chem., 254, 8540-8547.
[Moulin 1978] Moulin, G.; Glazy, P. Etude de l'alpha amylase de la paroi de Pichia burtonii Boidin (1978), Z. Allg. Mikrobiol., 18, 269-274.
[McWethy 1977] McWethy, S.J.; Hartman, P.A. Purification and some properties of an extracellular alpha-amylase from Bacteroides amylophilus (1977), J. Bacteriol., 129, 1537-1544.
[Kato 1975] Kato, K.; Sugimoto, T.; Amemura, A.; Harada, T. A Pseudomonas intracellular amylase with high activity on maltodextrins and cyclodextrins (1975), Biochim. Biophys. Acta, 391, 96-108.
[Tajiri 1983] Tajiri, T.; Koba, Y.; Ueda, S. Amylase inhibitors produced by Streptomyces sp. No. 280 (1983), Agric. Biol. Chem., 47, 671-679.
[Farez-Vidal 1995] Farez-Vidal, M.E.; Fernandez-Vivas, A.; Gonzales, F.; Arias, J.M. Properties and significance of an alpha-amylase produced by Myxococcus coralloides D (1995), J. Appl. Bacteriol., 78, 14-19.
[Dey 1999] Dey, S.; Agarwal, S.O. Characterization of a thermostable alpha-amylase from a thermophilic Streptomyces megasporus strain SD12 (1999), Indian J. Biochem. Biophys., 36, 150-157.
[Anindyawati 1998] Anindyawati, T.; Melliawati, R.; Ito, K.; Iizuka, M.; Minamiura, N. Three Different Types of ?-Amylases from Aspergillus awamori KT-11: Their Purifications, Properties, and Specificities. (1998), Biosci. Biotechnol. Biochem., 62, 1351-1357.
[Iefuji 1996] Iefuji, H.; Chino, M.; Kato, M.; Iimura, Y. Raw-starch-digesting and thermostable alpha-amylase from the yeast Cryptococcus sp. S-2: purification, characterization, cloning and sequencing (1996), Biochem. J., 318, 989-996.
[Nahoum 2000] Nahoum, V.; Roux, G.; Anton, V.; Rouge, P.; Puigserver, A.; Bischoff, H.; Henrissat, B.; Payan, F. Crystal structures of human pancreatic alpha-amylase in complex with carbohydrate and proteinaceous inhibitors (2000), Biochem. J., 346, 201-208.
[Chang 1995] Chang, C.T.; Tang, M.S.; Lin, C.F. Purification and properties of alpha-amylase from Aspergillus oryzae ATCC 76080 (1995), Biochem. Mol. Biol. Int., 36, 185-193.
[Oosthuizen 1994] Oosthuizen, V.; Naude, R.J.; Oelofsen, W.; Muramoto, K.; Kamiya, H. Ostrich, pancreatic alpha-amylase: kinetic properties, amino terminal sequence and subsite structure (1994), Int. J. Biochem., 26, 1313-1321.
[Hagihara 2001] Hagihara, H.; Igarashi, K.; Hayashi, Y.; Endo, K.; Ikawa-Kitayama, K.; Ozaki, K.; Kawai, S.; Ito, S. Novel alpha-amylase that is highly resistant to chelating reagents and chemical oxidants from the alkaliphilic Bacillus isolate KSM-K38 (2001), Appl. Environ. Microbiol., 67, 1744-1750.
[Petrova 2000] Petrova, S.D.; Ilieva, S.Z.; Bakalova, N.G.; Atev, A.P.; Bhat, M.K.; Kolev, D.N. Production and characterization of extracellular alpha-amylases from the thermophilic fungus Thermomyces lanuginosus (wild and mutant strains) (2000), Biotechnol. Lett., 22, 1619-1624.
[Aguilar 2000] Aguilar, G.; Morlon-Guyot, J.; Trejo-Aguilar, B.; Guyot, J.P. Purification and characterization of an extracellular alpha-amylase produced by Lactobacillus manihotivorans LMG 18010, an amylolytic lactic acid bacterium (2000), Enzyme Microb. Technol., 27, 406-413.
[Oudjeriouat 2003] Oudjeriouat, N.; Moreau, Y.; Santimone, M.; Svensson, B.; Marchis-Mouren, G.; Desseaux, V. On the mechanism of alpha-amylase (2003), Eur. J. Biochem., 270, 3871-3879.
[Ranwala 2000] Ranwala, A.P.; Miller, W.B. Purification and characterization of an endoamylase from tulip (Tulipa gesneriana) bulbs (2000), Physiol. Plant., 109, 388-395.
[Nirmala 2003] Nirmala, M.; Muralikrishna, G. Three alpha-amylases from malted finger millet (Ragi, Eleusine coracana, Indaf-15) - purification and partial characterization (2003), Phytochemistry, 62, 21-30.
[Ballschmiter 2006] Ballschmiter, M.; Fuetterer, O.; Liebl, W. Identification and characterization of a novel intracellular alkaline alpha-amylase from the hyperthermophilic bacterium Thermotoga maritima MSB8 (2006), Appl. Environ. Microbiol., 72, 2206-2211.
[Kandra 2005] Kandra, L.; Zajacz, A.; Remenyik, J.; Gyemant, G. Kinetic investigation of a new inhibitor for human salivary alpha-amylase (2005), Biochem. Biophys. Res. Commun., 334, 824-828.
[Li 2005] Li, C.; Begum, A.; Numao, S.; Park, K.H.; Withers, S.G.; Brayer, G.D. Acarbose rearrangement mechanism implied by the kinetic and structural analysis of human pancreatic alpha-amylase in complex with analogues and their elongated counterparts (2005), Biochemistry, 44, 3347-3357.
[Das 2004] Das, K.; Doley, R.; Mukherjee, A.K. Purification and biochemical characterization of a thermostable, alkaliphilic, extracellular alpha-amylase from Bacillus subtilis DM-03, a strain isolated from the traditional fermented food of India (2004), Biotechnol. Appl. Biochem., 40, 291-298.
[Ramachandran 2004] Ramachandran, S.; Patel, A.K.; Nampoothiri, K.M.; Chandran, S.; Szakacs, G.; Soccol, C.R.; Pandey, A. Alpha amylase from a fungal culture grown on oil cakes and its properties (2004), Braz. Arch. Biol. Technol., 47, 309-317.
[Mohamed 2004] Mohamed, M.A. Purification and characterization of alpha-amylase from the infective juveniles of the nematode Heterorhabditis bacteriophora (2004), Comp. Biochem. Physiol. B, 139, 1-9.
[Najafi 2005a] Najafi, M.F.; Kembhavi, A. One step purification and characterization of an extracellular alpha-amylase from marine Vibrio sp. (2005), Enzyme Microb. Technol., 36, 535-539.
[Kang 2004] Kang, H.K.; Lee, J.H.; Kim, D.; Day, D.F.; Robyt, J.F.; Park, K.H.; Moon, T.W. Cloning and expression of Lipomyces starkeyi alpha-amylase in Escherichia coli and determination of some of its properties (2004), FEMS Microbiol. Lett., 233, 53-64.
[Tsao 2004] Tsao, C.; Hsu, Y.; Chao, L.; Jiang, S. Purification and characterization of three amylases from viscera of hard clam Meretrix lusoria (2004), Fish. Sci., 70, 174-182.
[Franco 2005] Franco, O.L.; Melo, F.R.; Mendes, P.A.; Paes, N.S.; Yokoyama, M.; Coutinho, M.V.; Bloch, C.; Grossi-de-Sa, M.F. Characterization of two Acanthoscelides obtectus alpha-amylases and their inactivation by wheat inhibitors (2005), J. Agric. Food Chem., 53, 1585-1590.
[Funke 2005] Funke, I.; Melzig, M.F. Effect of different phenolic compounds on alpha-amylase activity: screening by microplate-reader based kinetic assay (2005), Pharmazie, 60, 796-797.
[Bernhardsdotter 2005] Bernhardsdotter, E.C.; Ng, J.D.; Garriott, O.K.; Pusey, M.L. Enzymic properties of an alkaline chelator-resistant alpha-amylase from an alkaliphilic Bacillus sp. isolate L1711 (2005), Process Biochem., 40, 2401-2408.
[Najafi 2005b] Najafi, M.F.; Deobagkar, D.; Deobagkar, D. Purification and characterization of an extracellular alpha-amylase from Bacillus subtilis AX20 (2005), Protein Expr. Purif., 41, 349-354.
[Al-Qodah 2007] Al-Qodah, Z.; Daghstani, H.; Geopel, P.; Lafi, W. Determination of kinetic parameters of alpha-amylase producing thermophile Bacillus sphaericus (2007), Afr. J. Biotechnol., 6, 699-706.
[Uma Maheswar Rao 2007] Uma Maheswar Rao, J.L.; Satyanarayana, T. Purification and characterization of a hyperthermostable and high maltogenic alpha-amylase of an extreme thermophile Geobacillus thermoleovorans (2007), Appl. Biochem. Biotechnol., 142, 179-193.
[Nagarajan 2006] Nagarajan, D.R.; Rajagopalan, G.; Krishnan, C. Purification and characterization of a maltooligosaccharide-forming alpha-amylase from a new Bacillus subtilis KCC103 (2006), Appl. Microbiol. Biotechnol., 73, 591-597.
[Liu 2008a] Liu, Y.H.; Lu, F.P.; Li, Y.; Yin, X.B.; Wang, Y.; Gao, C. Characterisation of mutagenised acid-resistant alpha-amylase expressed in Bacillus subtilis WB600 (2008), Appl. Microbiol. Biotechnol., 78, 85-94.
[Takeuchi 2006] Takeuchi, A.; Shimizu-Ibuka, A.; Nishiyama, Y.; Mura, K.; Okada, S.; Tokue, C.; Arai, S. Purification and characterization of an alpha-amylase of Pichia burtonii isolated from the traditional starter "murcha" in Nepal (2006), Biosci. Biotechnol. Biochem., 70, 3019-3024.
[Murakami 2007] Murakami, S.; Nishimoto, H.; Toyama, Y.; Shimamoto, E.; Takenaka, S.; Kaulpiboon, J.; Prousoontorn, M.; Limpaseni, T.; Pongsawasdi, P.; Aoki, K. Purification and characterization of two alkaline, thermotolerant alpha-amylases from Bacillus halodurans 38C-2-1 and expression of the cloned gene in Escherichia coli (2007), Biosci. Biotechnol. Biochem., 71, 2393-2401.
[Wang 2006] Wang, N.; Zhang, Y.; Wang, Q.; Liu, J.; Wang, H.; Xue, Y.; Ma, Y. Gene cloning and characterization of a novel alpha-amylase from alkaliphilic Alkalimonas amylolytica (2006), Biotechnol. J., 1, 1258-1265.
[Dojnov 2008] Dojnov, B.; Bozic, N.; Nenadovic, V.; Ivanovic, J.; Vujcic, Z. Purification and properties of midgut alpha-amylase isolated from Morimus funereus (Coleoptera: Cerambycidae) larvae (2008), Comp. Biochem. Physiol. B, 149, 153-160.
[Valencia-Jimenez 2008a] Valencia-Jimenez, A.; Arboleda Valencia, J.W.; Grossi-De-Sa, M.F. Activity of alpha-amylase inhibitors from Phaseolus coccineus on digestive alpha-amylases of the Coffee Berry Borer (2008), J. Agric. Food Chem., 56, 2314-2320.
[Bonavides 2007] Bonavides, K.B.; Pelegrini, P.B.; Laumann, R.A.; Grossi-de-Sa, M.F.; Bloch, C.; Melo, J.A.; Quirino, B.F.; Noronha, E.F.; Franco, O.L. Molecular identification of four different alpha-amylase inhibitors from baru (Dipteryx alata) seeds with activity toward insect enzymes (2007), J. Biochem. Mol. Biol., 40, 494-500.
[Cho 2007] Cho, M.H.; Park, S.E.; Lee, M.H.; Ha, S.J.; Kim, H.Y.; Kim, M.J.; Lee, S.J.; Madsen, S.M.; Park, C.S. Extracellular secretion of a maltogenic amylase from Lactobacillus gasseri ATCC33323 in Lactococcus lactis MG1363 and its application on the production of branched maltooligosaccharides (2007), J. Microbiol. Biotechnol., 17, 1521-1526.
[Guzman-Partida 2007] Guzman-Partida, A.M.; Jatomea-Fino, O.; Robles-Burgueno, M.R.; Ortega-Nieblas, M.; Vazquez-Moreno, L. Characterization of alpha-amylase inhibitor from Palo Fierro seeds (2007), Plant Physiol. Biochem., 45, 711-715.
[Gyemant 2009] Gyemant, G.; Zajacz, A.; Becsi, B.; Ragunath, C.; Ramasubbu, N.; Erdodi, F.; Batta, G.; Kandra, L. Evidence for pentagalloyl glucose binding to human salivary alpha-amylase through aromatic amino acid residues (2009), Biochim. Biophys. Acta, 1794, 291-296.
[Geng 2008] Geng, P.; Qiu, F.; Zhu, Y.; Bai, G. Four acarviosin-containing oligosaccharides identified from Streptomyces coelicoflavus ZG0656 are potent inhibitors of alpha-amylase (2008), Carbohydr. Res., 343, 882-892.
[Ueda 2008] Ueda, M.; Asano, T.; Nakazawa, M.; Miyatake, K.; Inouye, K. Purification and characterization of novel raw-starch-digesting and cold-adapted alpha-amylases from Eisenia foetida (2008), Comp. Biochem. Physiol. B, 150, 125-130.
[Karthic 2008] Karthic, K.; Kirthiram, K.S.; Sadasivam, S.; Thayumanavan, B. Identification of alpha amylase inhibitors from Syzygium cumini Linn seeds (2008), Indian J. Exp. Biol., 46, 677-680.
[Syed 2009] Syed, D.G.; Agasar, D.; Pandey, A. Production and partial purification of alpha-amylase from a novel isolate Streptomyces gulbargensis (2009), J. Ind. Microbiol. Biotechnol., 36, 189-194.
[Lo Piparo 2008] Lo Piparo, E.; Scheib, H.; Frei, N.; Williamson, G.; Grigorov, M.; Chou, C.J. Flavonoids for controlling starch digestion: structural requirements for inhibiting human alpha-amylase (2008), J. Med. Chem., 51, 3555-3561.
[Ben Abdelmalek-Khedher 2008] Ben Abdelmalek-Khedher, I.; Urdaci, M.C.; Limam, F.; Schmitter, J.M.; Marzouki, M.N.; Bressollier, P. Purification, characterization, and partial primary sequence of a major-maltotriose-producing alpha-amylase, ScAmy43, from Sclerotinia sclerotiorum (2008), J. Microbiol. Biotechnol., 18, 1555-1563.
[Hou 2008] Hou, W.; Li, Y.; Zhang, Q.; Wei, X.; Peng, A.; Chen, L.; Wei, Y. Triterpene acids isolated from Lagerstroemia speciosa leaves as alpha-glucosidase inhibitors (2008), Phytother. Res., 23, 614-618.
[Hmidet 2010] Hmidet, N.; Maalej, H.; Haddar, A.; Nasri, M. A Novel alpha-amylase from Bacillus mojavensis A21: Purification and biochemical characterization (2010), Appl. Biochem. Biotechnol., 162, 1018-1030.
[Reyes-Sosa 2010] Reyes-Sosa, F.M.; Molina-Heredia, F.P.; De la Rosa, M.A. A novel alpha-amylase from the cyanobacterium Nostoc sp. PCC 7119 (2010), Appl. Microbiol. Biotechnol., 86, 131-141.
[Pytelkova 2009] Pytelkova, J.; Hubert, J.; Lepsik, M.; Sobotnik, J.; Sindelka, R.; Krizkova, I.; Horn, M.; Mares, M. Digestive alpha-amylases of the flour moth Ephestia kuehniella--adaptation to alkaline environment and plant inhibitors (2009), FEBS J., 276, 3531-3546.
[Mollania 2010] Mollania, N.; Khajeh, K.; Hosseinkhani, S.; Dabirmanesh, B. Purification and characterization of a thermostable phytate resistant alpha-amylase from Geobacillus sp. LH8 (2010), Int. J. Biol. Macromol., 46, 27-36.
[Lopes 2010] Lopes, K.V.; Silva, L.B.; Reis, A.P.; Oliveira, M.G.; Guedes, R.N. Modified alpha-amylase activity among insecticide-resistant and -susceptible strains of the maize weevil, Sitophilus zeamais (2010), J. Insect Physiol., 56, 1050-1057.
[Erban 2009] Erban, T.; Erbanova, M.; Nesvorna, M.; Hubert, J. The importance of starch and sucrose digestion in nutritive biology of synanthropic acaridid mites: alpha-amylases and alpha-glucosidases are suitable targets for inhibitor-based strategies of mite control (2009), Arch. Insect Biochem. Physiol., 71, 139-158.
[Pancha 2010] Pancha, I.; Jain, D.; Shrivastav, A.; Mishra, S.K.; Shethia, B.; Mishra, S.; V P, M.; Jha, B. A thermoactive alpha-amylase from a Bacillus sp. isolated from CSMCRI salt farm (2010), Int. J. Biol. Macromol., 47, 288-291.
[Wasko 2010] Wasko, A.; Polak-Berecka, M.; Targonski, Z. A new protein of alpha-amylase activity from Lactococcus lactis (2010), J. Microbiol. Biotechnol., 20, 1307-1313.
[Kato-Noguchi 2010] Kato-Noguchi, H.; Macias, F.A.; Molinillo, J.M. Structure-activity relationship of benzoxazinones and related compounds with respect to the growth inhibition and alpha-amylase activity in cress seedlings (2010), J. Plant Physiol., 167, 1221-1225.
[Koropatkin 2010] Koropatkin, N.M.; Smith, T.J. SusG: a unique cell-membrane-associated alpha-amylase from a prominent human gut symbiont targets complex starch molecules (2010), Structure, 18, 200-215.
[Brown 1990] Brown, S.H.; Costantino, H.R.; Kelly, R.M. Characterization of amylolytic enzyme activities associated with the hyperthermophilic archaebacterium Pyrococcus furiosus (1990), Appl. Environ. Microbiol., 56, 1985-1991.
[Tachibana 1996] Tachibana, Y.; Mendez Leclerre, M.; Fujiwara, S.; Takagi, M.; Imanaka, T. Cloning and expression of the alpha-amylase gene from the hyperthermophilic archaeon Pyrococcus sp. KOD 1, and characterization of the enzyme (1996), J. Ferment. Bioeng., 82, 224-232.
[Moshfegh 2013] Moshfegh, M.; Shahverdi, A.R.; Zarrini, G.; Faramarzi, M.A. Biochemical characterization of an extracellular polyextremophilic alpha-amylase from the halophilic archaeon Halorubrum xinjiangense (2013), Extremophiles, 17, 677-687.
[Fukushima 2005] Fukushima, T.; Mizuki, T.; Echigo, A.; Inoue, A.; Usami, R. Organic solvent tolerance of halophilic alpha-amylase from a Haloarchaeon, Haloarcula sp. strain S-1 (2005), Extremophiles, 9, 85-89.
[Vester 2015] Vester, J.; Glaring, M.; Stougaard, P. An exceptionally cold-adapted alpha-amylase from a metagenomic library of a cold and alkaline environment (2015), Appl. Microbiol. Biotechnol., 99, 717-727.
[Manoj Kumar 2013] Manoj Kumar, N.; Muthukumaran, C.; Jayaraman, G. Thermostable alpha-amylase enzyme production from Bacillus laterosporus: Statistical optimization, purification and characterization (2013), Biocatal. Agricult. Biotechnol., 2, 38-44.
[Meng 2013] Meng, P.; Xie, C.; Geng, P.; Qi, X.; Zheng, F.; Bai, F. Inhibitory effect of components from Streptomyces species on alpha-glucosidase and alpha-amilase of different origin (2013), Prikl. Biokhim. Mikrobiol., 49, 181-189.
[Hameed 2017] Hameed, U.; Price, I.; Ikram-Ul-Ha, I.; Ke, A.; Wilson, D.; Mirza, O. Functional characterization and crystal structure of thermostable amylase from Thermotoga petrophila, reveals high thermostability and an unusual form of dimerization (2017), Biochim. Biophys. Acta, 1865, 1237-1245 .
[Kim 2017] Kim, S.M.; Park, H.; Choi, J.I. Cloning and characterization of cold-adapted alpha-amylase from antarctic Arthrobacter agilis (2017), Appl. Biochem. Biotechnol., 181, 1048-1059 .
[Zhou 2018] Zhou, J.; Li, Z.; Zhang, H.; Wu, J.; Ye, X.; Dong, W.; Jiang, M.; Huang, Y.; Cui, Z. Novel maltogenic amylase CoMA from Corallococcus sp. strain EGB catalyzes the conversion of maltooligosaccharides and soluble starch to maltose (2018), Appl. Environ. Microbiol., 84, e00152-18 .
[Bhanja Dey 2015] Bhanja Dey, T.; Banerjee, R. Purification, biochemical characterization and application of alpha-amylase produced by Aspergillus oryzae IFO-30103 (2015), Biocatal. Agricult. Biotechnol., 4, 83-90 .
[Bhide 2015] Bhide, A.J.; Channale, S.M.; Patil, S.S.; Gupta, V.S.; Ramasamy, S.; Giri, A.P. Biochemical, structural and functional diversity between two digestive alpha-amylases from Helicoverpa armigera (2015), Biochim. Biophys. Acta, 1850, 1719-1728 .
[Acer 2016] Acer, O.e.; Bekler, F.M.; Pirinccioglu, H.; Gueven, R.G.; Gueven, K. Purification and characterization of thermostable and detergent-stable alpha-amylase from Anoxybacillus sp. AH1 (2016), Food Technol. Biotechnol., 54, 70-77 .
[Channale 2016] Channale, S.M.; Bhide, A.J.; Yadav, Y.; Kashyap, G.; Pawar, P.K.; Maheshwari, V.L.; Ramasamy, S.; Giri, A.P. Characterization of two coleopteran alpha-amylases and molecular insights into their differential inhibition by synthetic alpha-amylase inhibitor, acarbose (2016), Insect Biochem. Mol. Biol., 74, 1-11 .
[Wu 2018] Wu, X.; Wang, Y.; Tong, B.; Chen, X.; Chen, J. Purification and biochemical characterization of a thermostable and acid-stable alpha-amylase from Bacillus licheniformis B4-423 (2018), Int. J. Biol. Macromol., 109, 329-337 .
[Sudan 2018] Sudan, S.K.; Kumar, N.; Kaur, I.; Sahni, G. Production, purification and characterization of raw starch hydrolyzing thermostable acidic alpha-amylase from hot springs, India (2018), Int. J. Biol. Macromol., 117, 831-839 .
[Allala 2019] Allala, F.; Bouacem, K.; Boucherba, N.; Azzouz, Z.; Mechri, S.; Sahnoun, M.; Benallaoua, S.; Hacene, H.; Jaouadi, B.; Bouanane-Darenfed, A. Purification, biochemical, and molecular characterization of a novel extracellular thermostable and alkaline alpha-amylase from Tepidimonas fonticaldi strain HB23 (2019), Int. J. Biol. Macromol., 132, 558-574 .
[Homaei 2016] Homaei, A.; Ghanbarzadeh, M.; Monsef, F. Biochemical features and kinetic properties of alpha-amylases from marine organisms (2016), Int. J. Biol. Macromol., 83, 306-314 .
[Santorelli 2016] Santorelli, M.; Maurelli, L.; Pocsfalvi, G.; Fiume, I.; Squillaci, G.; La Cara, F.; Del Monaco, G.; Morana, A. Isolation and characterisation of a novel alpha-amylase from the extreme haloarchaeon Haloterrigena turkmenica (2016), Int. J. Biol. Macromol., 92, 174-184 .
[Roy 2015] Roy, J.K.; Manhar, A.K.; Nath, D.; Mandal, M.; Mukherjee, A.K. Cloning and extracellular expression of a raw starch digesting alpha-amylase (Blamy-I) and its application in bioethanol production from a non-conventional source of starch (2015), J. Basic Microbiol., 55, 1287-1298 .
[Parashar 2016] Parashar, D.; Satyanarayana, T. A chimeric alpha-amylase engineered from Bacillus acidicola and Geobacillus thermoleovorans with improved thermostability and catalytic efficiency (2016), J. Ind. Microbiol. Biotechnol., 43, 473-484 .
[Emampour 2015] Emampour, M.; Noghabi, K.; Zahiri, H. Molecular cloning and biochemical characterization of a novel cold-adapted alpha-amylase with multiple extremozyme characteristics (2015), J. Mol. Catal. B, 111, 79-86 .
[Cruz 2018] Cruz, W.O.; Sinhori, G.G.C.; de Lima, C.A.R.; Pontes, E.G. Biochemical properties of alpha-amylase from midgut of Alphitobius diaperinus (Panzer) (Coleoptera Tenebrionidae) larvae (2018), Neotrop. Entomol., 47, 698-708 .
[Arabaci 2018] Arabaci, N.; Arikan, B. Isolation and characterization of a cold-active, alkaline, detergent stable alpha-amylase from a novel bacterium Bacillus subtilis N8 (2018), Prep. Biochem. Biotechnol., 48, 419-426 .
[Shukla 2015] Shukla, R.; Singh, S. Characteristics and thermodynamics of alpha-amylase from thermophilic actinobacterium, Laceyella sacchari TSI-2 (2015), Process Biochem., 50, 2128-2136 .
[Jiang 2015] Jiang, T.; Cai, M.; Huang, M.; He, H.; Lu, J.; Zhou, X.; Zhang, Y. Characterization of a thermostable raw-starch hydrolyzing alpha-amylase from deep-sea thermophile Geobacillus sp. (2015), Protein Expr. Purif., 114, 15-22 .
[Xu 2018] Xu, Q.; Cao, Y.; Li, X.; Liu, L.; Qin, S.; Wang, Y.; Cao, Y.; Xu, H.; Qiao, D. Purification and characterization of a novel intracellular alpha-amylase with a wide variety of substrates hydrolysis and transglycosylation activity from Paenibacillus sp. SSG-1 (2018), Protein Expr. Purif., 144, 62-70 .
[Adejuvon 2018] Adejuvon, A.; Tsygankova, V.A.; Alonge, A. Effect of cultivation conditions on activity of alpha-amylase from a tropical strain Aspergillus flavus Link (2018), J. Microbiol. Biotechnol. Food Sci., 7, 571-575 .